# PaaR regulon

Organism: Ralstonia eutropha JMP134
Source: RegPrecise 3
Regulator type: Transcription factor
Regulation mode: repressor
Size: 11 genes in 3 operons
Method: comparative genomics reconstruction; positions are relative to the first gene's start codon

Regulated operons:
- paaG. Site: ATTTACCGACCGGCCGGTTGGT at -73 (score 6.4). Genes: paaG (Reut_A0110): Enoyl-CoA hydratase (EC 4.2.1.17).
- paaF-paaY-paaK. Site: ACCGACCGATCGGTCGGTTAAT at -61 (score 6.2). Genes: paaF (Reut_A3015): Enoyl-CoA hydratase (EC 4.2.1.17); paaY (Reut_A3016): thioesterase superfamily protein; paaK (Reut_A3017): Phenylacetate-coenzyme A ligase (EC 6.2.1.30).
- paaA-paaB-paaC-paaD-paaE-paaW-paaR. Site: ATTGACCGACCGGTCGGCTTAT at -95 (score 6.2). Genes: paaA (Reut_A3206): Phenylacetate-CoA oxygenase, PaaA subunit; paaB (Reut_A3207): Phenylacetate-CoA oxygenase, PaaB subunit; paaC (Reut_A3208): Phenylacetate-CoA oxygenase, PaaC subunit; paaD (Reut_A3209): Phenylacetate-CoA oxygenase, PaaD subunit; paaE (Reut_A3210): Probable phenylacetic acid degradation NADH oxidoreductase paaE (EC 1.-.-.-); paaW (Reut_A3211): Protein of unknown function DUF3658/DUF1835; paaR (Reut_A3212): Transcriptional regulator of phenylacetic acid degradation, TetR family.

Biological process: Phenylacetic acid degradation
Effector: Phenylacetyl-CoA
Regulator family: TetR
Regulator locus tag: Reut_A3212
Regulog: PaaR - Ralstonia
